Seipin-AGPAT2-lipin1 complex
Homo sapiens, CORUM

Synonyms: BSCL2-AGPAT2-LPIN1 complex
Functions: lipid biosynthetic process; regulation of adipose tissue development
Cell line: HEK293 cells
Purification: imaging technique
Reference: PMID 25737955

Subunits (3):
- LPIN1 (lipin 1): Phosphatidate phosphatase LPIN1
- BSCL2 (BSCL2 lipid droplet biogenesis associated, seipin): Seipin; 12 copies
- AGPAT2 (1-acylglycerol-3-phosphate O-acyltransferase 2): 1-acyl-sn-glycerol-3-phosphate acyltransferase beta
